Relations of Homo sapiens methylene group in Recon X, through Pathway Commons
Pathway Commons derived these pairs by rule from the database's reactions. Any PMIDs belong to those reactions, and may not test the pair.

methylene group is produced from 24,25-dihydrolanosterol [PMID 11111101]; lanosterol [PMID 11111101].
methylene group is used to produce 24,25-dihydrolanosterol [PMID 11111101]; lanosterol [PMID 11111101].
methylene group reacts with 4,4-dimethyl-5alpha-cholesta-8,14,24-trien-3beta-ol [PMID 11111101].